2 reactions in ModelSEED biochemistry, ordered through shared intermediates.

1. dimethylsulfoniopropionate demthylase (rxn25795): H+ + 5-Methyltetrahydrofolate + 3-Methylthiopropionate <=> Tetrahydrofolate + DMSP. EC 2.1.1.-, 2.1.1.269
2. unnamed reaction (rxn47120): H+ + 3-Methylthiopropionate + 5-METHYL-THF-GLU-N <=> DMSP + THF-GLU-N. EC 2.1.1.269

Name of this MetaCyc pathway: dimethylsulfoniopropanoate degradation III (demethylation)
Classes: Dimethylsulfoniopropanoate Degradation; Sulfur Compound Metabolism; Inorganic Nutrient Metabolism; Degradation/Utilization/Assimilation
Contained in: superpathway of dimethylsulfoniopropanoate degradation